Organism: Ruegeria pomeroyi (strain ATCC 700808 / DSM 15171 / DSS-3) (Silicibacter pomeroyi)

Member: L-carnitine dehydrogenase/betainyl-CoA thioesterase, gene SPO1436, UniProt Q5LTH8, EC 1.1.1.108, 3.1.2.33
  carnitine + NAD(+) = 3-dehydrocarnitine + NADH + H(+) [RHEA:19265]
  N,N,N-trimethylglycyl-CoA + H2O = glycine betaine + CoA + H(+) [RHEA:45716]
  Location: Cytoplasm
  Evidence for the pathway: by similarity

Pathway: carnitine metabolism (amine and polyamine metabolism) in Ruegeria pomeroyi (strain ATCC 700808 / DSM 15171 / DSS-3) (Silicibacter pomeroyi).
